Reaction: glyceraldehyde ferredoxin oxidoreductase
KEGG reaction R08571

Equation
D-Glyceraldehyde + H2O + Oxidized ferredoxin <=> D-Glycerate + H+ + Reduced ferredoxin

Compounds
H2O (C00001, H2O)
H+ (C00080, H)
Reduced ferredoxin (C00138)
Oxidized ferredoxin (C00139)
D-Glycerate (C00258, C3H6O4)
D-Glyceraldehyde (C00577, C3H6O3)

Substrate-product pairs
D-Glycerate / D-Glyceraldehyde (RC00242)

Pathways
Pentose phosphate pathway (map00030)
Metabolic pathways (map01100)
Microbial metabolism in diverse environments (map01120)
Carbon metabolism (map01200)

Modules
Non-phosphorylative Entner-Doudoroff pathway, gluconate/galactonate => glycerate (M00309)

Enzymes
aldehyde ferredoxin oxidoreductase (EC 1.2.7.5)

Orthologs
aldehyde:ferredoxin oxidoreductase (aor, K03738)
